Pathway figure: Shikonin Promotes Apoptosis and Attenuates Migration and Invasion of Human Esophageal Cancer Cells by Inhibiting Tumor Necrosis Factor Receptor-Associated Protein 1 Expression and AKT/mTOR Signaling Pathway
Paper: Shikonin Promotes Apoptosis and Attenuates Migration and Invasion of Human Esophageal Cancer Cells by Inhibiting Tumor Necrosis Factor Receptor-Associated Protein 1 Expression and AKT/mTOR Signaling Pathway. Jingrong Huang, et al. Evid Based Complement Alternat Med. 2021;2021:5386050. PMC8605926, F5

Caption: Shikonin promotes apoptosis and attenuates migration and invasion of human EC cells by inhibiting TRAP1 expression and AKT/mTOR signaling.
